Probable phospholipid-transporting ATPase IIB (gene ATP9B, UniProt O43861, HMDBP01452, locus 18q23); also called ATPase class II type 9B

Organism: Homo sapiens
Type: enzyme
EC: 7.6.2.1
Location: Membrane; Multi-pass membrane protein
General function: Involved in ATP binding
Specific function: ATP + H(2)O + phospholipid(In) = ADP + phosphate + phospholipid(Out)
Domains: Hydrolase (PF00702), E1-E2_ATPase (PF00122)

Associated metabolites
Adenosine triphosphate; ADP; Phosphate; Water

Gene Ontology
Component: cell part; membrane part; membrane; intrinsic to membrane; integral to membrane
Function: phospholipid-translocating atpase activity; transmembrane transporter activity; hydrolase activity, acting on acid anhydrides, catalyzing transmembrane movement of substances; atpase activity, coupled to transmembrane movement of ions, phosphorylative mechanism; atpase activity, coupled to transmembrane movement of ions; transporter activity; substrate-specific transporter activity; hydrolase activity, acting on acid anhydrides; magnesium ion binding; phospholipid transporter activity; lipid transporter activity; ion transmembrane transporter activity; substrate-specific transmembrane transporter activity; cation binding; metal ion binding; binding; catalytic activity; hydrolase activity; ion binding; nucleoside binding; purine nucleoside binding; adenyl nucleotide binding; adenyl ribonucleotide binding; atp binding
Process: lipid transport; phospholipid transport; atp biosynthetic process; metabolic process; nitrogen compound metabolic process; cellular nitrogen compound metabolic process; nucleobase, nucleoside, nucleotide and nucleic acid metabolic process; nucleobase, nucleoside and nucleotide metabolic process; nucleoside phosphate metabolic process; nucleotide metabolic process; purine nucleotide metabolic process; purine nucleotide biosynthetic process; purine nucleoside triphosphate biosynthetic process; purine ribonucleoside triphosphate biosynthetic process; establishment of localization; transport

References
PMID 14702039, PMID 15489334, PMID 16177791, PMID 9548971, PMID 11124703